# hypothetical protein (PA5088)

Organism: Pseudomonas aeruginosa PAO1
Location: Unknown
Specific function: protein binding

## Gene Ontology
Function: protein binding